MNXR198945: 1-hydroxy-2-methyl-2-(E)-butenyl 4-diphosphate reductase (dmpp)

Reaction: NADH + 1-hydroxy-2-methyl-2-(E)-butenyl 4-diphosphate = dimethylallyl diphosphate + NAD(+) + H2O
Mass and charge balanced.
Compounds:
- NADH (MNXM10; chebi:57945), C21H27N7O14P2, charge -2, SMILES NC(=O)C1=CN([C@@H]2O[C@H](COP(=O)([O-])OP(=O)([O-])OC[C@H]3O[C@@H](N4C=NC5=C4N=CN=C5N)[C@H](O)[C@@H]3O)[C@@H](O)[C@H]2O)C=CC1
- 1-hydroxy-2-methyl-2-(E)-butenyl 4-diphosphate (MNXM1370497; biggM:h2mb4p), C5H10O8P2, charge -2, SMILES CC(=CCOP(=O)([O-])OP(=O)([O-])O)CO
- dimethylallyl diphosphate (MNXM132; chebi:57623), C5H9O7P2, charge -3, SMILES CC(C)=CCOP(=O)([O-])OP(=O)([O-])[O-]
- NAD(+) (MNXM8; chebi:57540), C21H26N7O14P2, charge -1, SMILES NC(=O)C1=CC=C[N+]([C@@H]2O[C@H](COP(=O)([O-])OP(=O)([O-])OC[C@H]3O[C@@H](N4C=NC5=C4N=CN=C5N)[C@H](O)[C@@H]3O)[C@@H](O)[C@H]2O)=C1
- H2O (WATER; mnx:WATER), H2O, charge 0, SMILES [H]O[H]
EC numbers: 1.17.1.2 (Transferred entry: 1.17.7.4)

The same reaction in each source database:
- BiGG DMPPS (1-hydroxy-2-methyl-2-(E)-butenyl 4-diphosphate reductase (dmpp)): Dimethylallyl diphosphate + H2O H2O + Nicotinamide adenine dinucleotide = H+ + 1-hydroxy-2-methyl-2-(E)-butenyl 4-diphosphate + Nicotinamide adenine dinucleotide - reduced
- VMH DMPPS: h + Nicotinamide adenine dinucleotide - reduced + 1-hydroxy-2-methyl-2-(E)-butenyl 4-diphosphate => Water + Nicotinamide adenine dinucleotide + Dimethylallyl diphosphate
